Members of one enzyme class:

- Transferred entry: 3.4.23.28 (acrocylindropepsin)
- Deleted entry
- Deleted entry
- Transferred entry: 3.4.23.12 (nepenthesin)
- Transferred entry: 3.4.24.3 (microbial collagenase)
- Transferred entry: 3.4.24.21 (astacin)
- Deleted entry
- Deleted entry
- Deleted entry
- Transferred entry: 3.4.24.56 (insulysin)
- Deleted entry
- Deleted entry
- Transferred entry: 3.4.24.32 (beta-lytic metalloendopeptidase)
- Deleted entry
- Deleted entry
- Deleted entry
- Deleted entry
- Deleted entry
- Transferred entry: 3.4.23.15 (renin)
- Deleted entry
- Deleted entry
- Transferred entry: 3.4.24.29 (aureolysin)
- Deleted entry
- Deleted entry
- Transferred entry: 3.4.23.21 (rhizopuspepsin)
- Transferred entry: 3.4.21.68 (t-plasminogen activator) and 3.4.21.73 (u-plasminogen activator)
- Deleted entry
- Transferred entry: 3.4.21.60 (scutelarin)
- Deleted entry
- Transferred entry: 3.4.24.20 (peptidyl-Lys metalloendopeptidase)
- Transferred entry: 3.4.24.15 (thimet oligopeptidase)
- Transferred entry: 3.4.24.20 (peptidyl-Lys metalloendopeptidase)
- Deleted entry
- Deleted entry
- Transferred entry: 3.4.23.36 (signal peptidase II)
- Transferred entry: 3.4.21.89 (signal peptidase I)
- Deleted entry
- Transferred entry: 3.4.23.17 (pro-opiomelanocortin converting enzyme)
- Deleted entry
- Deleted entry
- Transferred entry: 3.4.24.64 (mitochondrial processing peptidase)
- Deleted entry
- Transferred entry: 3.4.23.42 (thermopsin)
- Transferred entry: 3.4.24.55 (pitrilysin)
- Transferred entry: 3.4.24.56 (insulysin)
- Transferred entry: 3.4.25.1 (proteasome endopeptidase complex)

These make up enzyme class EC 3.4.99.-: Hydrolases > Acting on peptide bonds (peptidases) > Endopeptidases of unknown catalytic mechanism.
